MIBiG BGC0001313: arabidiol-baruol

Organism: Arabidopsis thaliana (NCBI taxon 3702)
Biosynthetic class: terpene
Locus: NC_003075.7, positions 8730000-8820000
Annotation: completeness unknown, quality questionable.

Compounds
arabidiol-baruol

Genes, in cluster order
CYP702A2 (AT4G15300_rename2, NP_193265.1; 487 aa, - strand): cytochrome P450, family 702, subfamily A, polypeptide 2. predicted role: biosynthetic, additional; domains p450
CYP702A2 (AT4G15300_rename1, NP_001328761.1; 465 aa, - strand): cytochrome P450, family 702, subfamily A, polypeptide 2. predicted role: biosynthetic, additional; domains p450
CYP702A2 (AT4G15300, NP_001328760.1; 475 aa, - strand): cytochrome P450, family 702, subfamily A, polypeptide 2. predicted role: biosynthetic, additional; domains p450
CYP702A3 (AT4G15310, NP_193266.2; 475 aa, + strand): cytochrome P450, family 702, subfamily A, polypeptide 3. predicted role: biosynthetic, additional; domains p450
CSLB06 (AT4G15320_rename1, NP_193267.1; 828 aa, - strand): cellulose synthase-like B6
CSLB06 (AT4G15320, NP_001328692.1; 785 aa, - strand): cellulose synthase-like B6
CSLB06 (AT4G15320_rename3, NP_001328693.1; 774 aa, - strand): cellulose synthase-like B6
CSLB06 (AT4G15320_rename2, NP_001328691.1; 759 aa, - strand): cellulose synthase-like B6
CSLB06 (AT4G15320_rename4, NP_001328694.1; 755 aa, - strand): cellulose synthase-like B6
CYP705A1 (AT4G15330_rename1, NP_193268.3; 513 aa, - strand): cytochrome P450, family 705, subfamily A, polypeptide 1. predicted role: biosynthetic, additional; domains p450
CYP705A1 (AT4G15330, NP_001329686.1; 485 aa, - strand): cytochrome P450, family 705, subfamily A, polypeptide 1. predicted role: biosynthetic, additional; domains p450
PEN1 (AT4G15340, NP_567462.1; 766 aa, - strand): pentacyclic triterpene synthase 1
PEN1 (AT4G15340_rename1, NP_001328610.1; 582 aa, - strand): pentacyclic triterpene synthase 1
CYP705A2 (AT4G15350, NP_193270.1; 509 aa, + strand): cytochrome P450, family 705, subfamily A, polypeptide 2. predicted role: biosynthetic, additional; domains p450
CYP705A3 (AT4G15360, NP_193271.5; 527 aa, + strand): cytochrome P450, family 705, subfamily A, polypeptide 3. predicted role: biosynthetic, additional; domains p450
BARS1 (AT4G15370_rename1, NP_193272.1; 759 aa, - strand): baruol synthase 1
BARS1 (AT4G15370, NP_001329547.1; 756 aa, - strand): baruol synthase 1
CYP705A4 (AT4G15380, NP_193273.1; 517 aa, + strand): cytochrome P450, family 705, subfamily A, polypeptide 4. predicted role: biosynthetic, additional; domains p450
AT4G15390 (NP_001329485.1; 446 aa, - strand): HXXXD-type acyl-transferase family protein. predicted role: biosynthetic, additional; domains Transferase
CYP702A5 (AT4G15393_rename2, NP_001078394.1; 366 aa, + strand): cytochrome P450, family 702, subfamily A, polypeptide 5. predicted role: biosynthetic, additional; domains p450
CYP702A5 (AT4G15393_rename1, NP_680695.2; 399 aa, + strand): cytochrome P450, family 702, subfamily A, polypeptide 5. predicted role: biosynthetic, additional; domains p450
CYP702A5 (AT4G15393, NP_001078393.1; 467 aa, + strand): cytochrome P450, family 702, subfamily A, polypeptide 5. predicted role: biosynthetic, additional; domains p450
CYP702A6 (AT4G15396_rename3, NP_001329486.1; 402 aa, + strand): cytochrome P450, family 702, subfamily A, polypeptide 6. predicted role: biosynthetic, additional; domains p450
CYP702A6 (AT4G15396_rename2, NP_001329487.1; 459 aa, + strand): cytochrome P450, family 702, subfamily A, polypeptide 6. predicted role: biosynthetic, additional; domains p450
CYP702A6 (AT4G15396_rename1, NP_001329488.1; 454 aa, + strand): cytochrome P450, family 702, subfamily A, polypeptide 6. predicted role: biosynthetic, additional; domains p450
CYP702A6 (AT4G15396, NP_680696.2; 475 aa, + strand): cytochrome P450, family 702, subfamily A, polypeptide 6. predicted role: biosynthetic, additional; domains p450
BIA1 (AT4G15400, NP_193275.1; 435 aa, - strand): HXXXD-type acyl-transferase family protein. predicted role: biosynthetic, additional; domains Transferase
PUX5 (AT4G15410, NP_567463.1; 421 aa, + strand): serine/threonine protein phosphatase 2A 55 kDa regulatory subunit B prime gamma
ATB__GAMMA (AT4G15415_rename1, NP_001328412.1; 435 aa, + strand): Protein phosphatase 2A regulatory B subunit family protein
ATB__GAMMA (AT4G15415, NP_001319949.1; 522 aa, + strand): Protein phosphatase 2A regulatory B subunit family protein

References: PMID 23570231